HASPIN: pathway-derived functional interactions
Reactome functional interaction network. Organism: Homo sapiens.

- HASPIN is acted on by [expression control] BRCA1, ZBTB33.